Mechanisms underlying the cancer‐associated procoagulant state
Cancer and Venous Thromboembolic Disease: A Review. Eoin Donnellan, et al. Oncologist. 2017 Feb;22(2):199-207. PMC5330704, F1

Mechanisms underlying the cancer‐associated procoagulant state. Cancer‐mediated hypercoagulability occurs as a consequence of direct activation of procoagulant pathways by cancer cells (mediated by aberrant tumor cell TF expression, release of tumor cell‐derived, TF‐expressing microparticles, cancer procoagulant, and other cell surface proteases) or from indirect systemic effects of cancer on a variety of cell types, including leucocyte, endothelial cells, and platelets. In various malignancies, neutrophils are “primed” to release their contents in the form of NETs, resulting in direct activation of procoagulant pathways, platelet activation, and inhibition of naturally occurring anticoagulant pathways, including tissue factor pathway inhibitor. As a consequence of these various direct and indirect mechanisms, patients with cancer have an elevated risk for venous thromboembolism. Abbreviations: FXa, factor Xa; NET, neutrophil extracellular trap; TF, tissue factor.

Automatic matches of the figure's words to Homo sapiens gene names (unchecked): SPINK5, F10, TNFRSF9, FGA, FGB, FGG, ERVK-8, ERVK-10, ERVK-9, ERVK-21, ERVK-18, ERVK-25, ERVK-24, ERVK-19
